UMP biosynthesis via de novo pathway in Staphylococcus aureus (strain MRSA252)

Class: Pyrimidine metabolism

Sub-pathway: (S)-dihydroorotate from bicarbonate
Step 1 of 3: Carbamoyl phosphate synthase small chain, gene carA (SAR1178), UniProt Q6GHN3, EC 6.3.5.5
  hydrogencarbonate + L-glutamine + 2 ATP + H2O = carbamoyl phosphate + L-glutamate + 2 ADP + phosphate + 2 H(+) [RHEA:18633]
  L-glutamine + H2O = L-glutamate + NH4(+) [RHEA:15889]
  Evidence for the pathway: by sequence model
Step 1 of 3: Carbamoyl phosphate synthase large chain, gene carB (SAR1179), UniProt Q6GHN2, EC 6.3.4.16, 6.3.5.5
  hydrogencarbonate + L-glutamine + 2 ATP + H2O = carbamoyl phosphate + L-glutamate + 2 ADP + phosphate + 2 H(+) [RHEA:18633]
  hydrogencarbonate + NH4(+) + 2 ATP = carbamoyl phosphate + 2 ADP + phosphate + 2 H(+) [RHEA:18029]
  Cofactors: Mg(2+), Mn(2+)
  Evidence for the pathway: by sequence model
Step 2 of 3: Aspartate carbamoyltransferase catalytic subunit, gene pyrB (SAR1176), UniProt Q6GHN5, EC 2.1.3.2
  carbamoyl phosphate + L-aspartate = N-carbamoyl-L-aspartate + phosphate + H(+) [RHEA:20013]
  Evidence for the pathway: by sequence model
Step 3 of 3: Dihydroorotase, gene pyrC (SAR1177), UniProt Q6GHN4, EC 3.5.2.3
  (S)-dihydroorotate + H2O = N-carbamoyl-L-aspartate + H(+) [RHEA:24296]
  Cofactors: Zn(2+)
  Function: Catalyzes the reversible cyclization of carbamoyl aspartate to dihydroorotate.
  Evidence for the pathway: by sequence model

Sub-pathway: UMP from orotate
Step 1 of 2: Orotate phosphoribosyltransferase, gene pyrE (SAR1181), UniProt Q6GHN0, EC 2.4.2.10
  orotidine 5'-phosphate + diphosphate = orotate + 5-phospho-alpha-D-ribose 1-diphosphate [RHEA:10380]
  Cofactors: Mg(2+)
  Function: Catalyzes the transfer of a ribosyl phosphate group from 5-phosphoribose 1-diphosphate to orotate, leading to the formation of orotidine monophosphate (OMP).
  Evidence for the pathway: by sequence model
Step 2 of 2: Orotidine 5'-phosphate decarboxylase, gene pyrF (SAR1180), UniProt Q6GHN1, EC 4.1.1.23
  orotidine 5'-phosphate + H(+) = UMP + CO2 [RHEA:11596]
  Evidence for the pathway: by sequence model
